Reaction: UDP + 1-18:2-2-16:0-digalactosyldiacylglycerol = UDP-alpha-D-galactose + 1-(9Z-octadecenoyl)-2-(7Z,10Z,13Z-hexadecatrienoyl)-3-beta-D-galactosyl-sn-glycerol
Not balanced or not checked.
Compounds:
- UDP (MNXM1102128; chebi:58223), C9H11N2O12P2, charge -3, SMILES O=C1C=CN([C@@H]2O[C@H](COP(=O)([O-])OP(=O)([O-])[O-])[C@@H](O)[C@H]2O)C(=O)N1
- 1-18:2-2-16:0-digalactosyldiacylglycerol (MNXM9562; metacycM:CPD-8161), C49H88O15, charge 0, SMILES CCCCC/C=C\C/C=C\CCCCCCCC(=O)OC[C@H](CO[C@@H]1O[C@H](CO[C@@H]2O[C@H](CO)[C@H](O)[C@H](O)[C@H]2O)[C@H](O)[C@H](O)[C@H]1O)OC(=O)CCCCCCCCCCCCCCC
- UDP-alpha-D-galactose (MNXM1104754; chebi:66914), C15H22N2O17P2, charge -2, SMILES O=C1C=CN([C@@H]2O[C@H](COP(=O)([O-])OP(=O)([O-])O[C@H]3O[C@H](CO)[C@H](O)[C@H](O)[C@H]3O)[C@@H](O)[C@H]2O)C(=O)N1
- 1-(9Z-octadecenoyl)-2-(7Z,10Z,13Z-hexadecatrienoyl)-3-beta-D-galactosyl-sn-glycerol (MNXM9559; chebi:136794), C43H74O10, charge 0, SMILES CC/C=C\C/C=C\C/C=C\CCCCCC(=O)O[C@H](COC(=O)CCCCCCC/C=C\CCCCCCCC)CO[C@@H]1O[C@H](CO)[C@H](O)[C@H](O)[C@H]1O

The same reaction in each source database:
- ModelSEED: UDP-galactose + 4 H+ + 1-(9Z-octadecenoyl)-2-(7Z,10Z,13Z-hexadecatrienoyl)-3-O-beta-D-galactosyl-sn-glycerol = UDP + 1-18:2-2-16:0-digalactosyldiacylglycerol

Names: Digalactosyldiacylglycerol synthase; RXN-1225.c.chlamyexp.CPD-8079_CPD-8161; digalactosyldiacylglycerol synthase
EC numbers: 2.4.1.241 (digalactosyldiacylglycerol synthase)
Source identifiers: ModelSEED rxn38960
MetaNetX MNXR182650
